One subsystem of Recon3D flux-consistent model, a genome-scale metabolic model of Homo sapiens, version 3.01: 76 reactions and 11 genes.

- H2O + Keratan Sulfate I => L-Fucose + Keratan Sulfate I, Degradation Product 1 in the extracellular space. Alpha-Fucosidase, Extracellular (EC 3.2.1.51), encoded by FUCA2. PMID 10460218, 11389735, 12604617, 2317201.
- H2O + Keratan Sulfate I => L-Fucose + Keratan Sulfate I, Degradation Product 1 in the lysosome. Alpha-Fucosidase, Lysosomal (EC 3.2.1.51), encoded by FUCA1. PMID 11870229, 1769200, 2803312, 2983333.
- H2O + Keratan Sulfate I, Degradation Product 1 => Protein Asparagine + Keratan Sulfate I, Degradation Product 2 in the lysosome. Glycosylasparaginase, Lysosomal (EC 3.5.1.26), encoded by AGA. PMID 1703489, 2401370, 8002961.
- H2O + Keratan Sulfate I, Degradation Product 2 => N-Acetyl-D-Glucosamine + Keratan Sulfate I, Degradation Product 3 in the lysosome. Endo-Beta-N-Acetylglucosaminidase, Lysosomal (EC 3.2.1.96), no gene assigned.
- H2O + Keratan Sulfate I, Degradation Product 3 => N-Acetylneuraminate + Keratan Sulfate I, Degradation Product 4 in the lysosome. Sialidase, Lysosomal (EC 3.2.1.18), encoded by CTSA and GLB1 and GALNS and NEU1. PMID 11550799, 1755850, 1794986, 1953646, 2111707, 3143362, 39554, 7213753, 7575473, 8985184, 9020182, 9054950.
- H2O + Keratan Sulfate I, Degradation Product 4 <=> H+ + Sulfate + Keratan Sulfate I, Degradation Product 5 in the lysosome. Galactose-6-Sulfate Sulfatase, Lysosomal (EC 3.1.6.4), encoded by CTSA and GLB1 and GALNS and NEU1. PMID 11550799, 1755850, 1794986, 1953646, 2111707, 3143362, 39554, 7213753, 7575473, 8985184, 9020182, 9054950.
- 2 H2O + Keratan Sulfate I, Degradation Product 5 => 2 D-Galactose + Keratan Sulfate I, Degradation Product 6 in the lysosome. Beta-Galactosidase, Lysosomal (EC 3.2.1.23), encoded by (CTSA and GLB1 and GALNS and NEU1) or (CTSA and GLB1). PMID 11550799, 1755850, 1794986, 1953646, 2111707, 3143362, 39554, 7213753, 7575473, 8985184, 9020182, 9054950.
- 3 H2O + Keratan Sulfate I, Degradation Product 6 => H+ + 2 N-Acetyl-D-Glucosamine + Sulfate + Keratan Sulfate I, Degradation Product 8 in the lysosome. Beta-N-Acetylhexosaminidase A, Lysosomal, encoded by HEXA or (HEXA and HEXB). PMID 10336991, 11707436, 12706724, 8993162. Note that this reaction is specific to beta-N-acetylhexosaminidase A and cannot be catalyzed by beta-N-acetylhexosaminidase B (or presumably beta-N-acetylhexosaminidase S). This is also a lumped reaction, representing the cleavage of GalNAc4S or GalNAc6S and N-acetylgalactosamine 4-sulfatase or 6-sulfatase. NCD
- H2O + Keratan Sulfate I, Degradation Product 8 => D-Galactose + Keratan Sulfate I, Degradation Product 9 in the lysosome. Beta-Galactosidase, Lysosomal (EC 3.2.1.23), encoded by (CTSA and GLB1 and GALNS and NEU1) or (CTSA and GLB1). PMID 11550799, 1755850, 1794986, 1953646, 2111707, 3143362, 39554, 7213753, 7575473, 8985184, 9020182, 9054950.
- 2 H2O + Keratan Sulfate I, Degradation Product 9 => H+ + N-Acetyl-D-Glucosamine + Sulfate + Keratan Sulfate I, Degradation Product 11 in the lysosome. Beta-N-Acetylhexosaminidase A, Lysosomal (EC 3.2.1.52), encoded by HEXA or (HEXA and HEXB). PMID 10336991, 11707436, 12706724, 8993162. Note that this reaction is specific to beta-N-acetylhexosaminidase A and cannot be catalyzed by beta-N-acetylhexosaminidase B (or presumably beta-N-acetylhexosaminidase S). This is also a lumped reaction, representing the cleavage of GalNAc4S or GalNAc6S and N-acetylgalactosamine 4-sulfatase or 6-sulfatase. NCD
- H2O + Keratan Sulfate I, Degradation Product 11 => D-Galactose + Keratan Sulfate I, Degradation Product 12 in the lysosome. Beta-Galactosidase, Lysosomal (EC 3.2.1.23), encoded by (CTSA and GLB1 and GALNS and NEU1) or (CTSA and GLB1). PMID 11550799, 1755850, 1794986, 1953646, 2111707, 3143362, 39554, 7213753, 7575473, 8985184, 9020182, 9054950.
- 2 H2O + Keratan Sulfate I, Degradation Product 12 => H+ + N-Acetyl-D-Glucosamine + Sulfate + Keratan Sulfate I, Degradation Product 14 in the lysosome. Beta-N-Acetylhexosaminidase A, Lysosomal (EC 3.2.1.52), encoded by HEXA or (HEXA and HEXB). PMID 10336991, 11707436, 12706724, 8993162. Note that this reaction is specific to beta-N-acetylhexosaminidase A and cannot be catalyzed by beta-N-acetylhexosaminidase B (or presumably beta-N-acetylhexosaminidase S). This is also a lumped reaction, representing the cleavage of GalNAc4S or GalNAc6S and N-acetylgalactosamine 4-sulfatase or 6-sulfatase. NCD
- H2O + Keratan Sulfate I, Degradation Product 14 => D-Galactose + Keratan Sulfate I, Degradation Product 15 in the lysosome. Beta-Galactosidase, Lysosomal (EC 3.2.1.23), encoded by (CTSA and GLB1 and GALNS and NEU1) or (CTSA and GLB1). PMID 11550799, 1755850, 1794986, 1953646, 2111707, 3143362, 39554, 7213753, 7575473, 8985184, 9020182, 9054950.
- 2 H2O + Keratan Sulfate I, Degradation Product 15 => H+ + N-Acetyl-D-Glucosamine + Sulfate + Keratan Sulfate I, Degradation Product 17 in the lysosome. Beta-N-Acetylhexosaminidase A, Lysosomal (EC 3.2.1.52), encoded by HEXA or (HEXA and HEXB). PMID 10336991, 11707436, 12706724, 8993162. Note that this reaction is specific to beta-N-acetylhexosaminidase A and cannot be catalyzed by beta-N-acetylhexosaminidase B (or presumably beta-N-acetylhexosaminidase S). This is also a lumped reaction, representing the cleavage of GalNAc4S or GalNAc6S and N-acetylgalactosamine 4-sulfatase or 6-sulfatase. NCD
- H2O + Keratan Sulfate I, Degradation Product 17 => D-Galactose + Keratan Sulfate I, Degradation Product 18 in the lysosome. Beta-Galactosidase, Lysosomal (EC 3.2.1.23), encoded by (CTSA and GLB1 and GALNS and NEU1) or (CTSA and GLB1). PMID 11550799, 1755850, 1794986, 1953646, 2111707, 3143362, 39554, 7213753, 7575473, 8985184, 9020182, 9054950.
- 2 H2O + Keratan Sulfate I, Degradation Product 18 => H+ + N-Acetyl-D-Glucosamine + Sulfate + Keratan Sulfate I, Degradation Product 20 in the lysosome. Beta-N-Acetylhexosaminidase A, Lysosomal (EC 3.2.1.52), encoded by HEXA or (HEXA and HEXB). PMID 10336991, 11707436, 12706724, 8993162. Note that this reaction is specific to beta-N-acetylhexosaminidase A and cannot be catalyzed by beta-N-acetylhexosaminidase B (or presumably beta-N-acetylhexosaminidase S). This is also a lumped reaction, representing the cleavage of GalNAc4S or GalNAc6S and N-acetylgalactosamine 4-sulfatase or 6-sulfatase. NCD
- H2O + Keratan Sulfate I, Degradation Product 20 => D-Galactose + Keratan Sulfate I, Degradation Product 21 in the lysosome. Beta-Galactosidase, Lysosomal (EC 3.2.1.23), encoded by (CTSA and GLB1 and GALNS and NEU1) or (CTSA and GLB1). PMID 11550799, 1755850, 1794986, 1953646, 2111707, 3143362, 39554, 7213753, 7575473, 8985184, 9020182, 9054950.
- 2 H2O + Keratan Sulfate I, Degradation Product 21 => H+ + N-Acetyl-D-Glucosamine + Sulfate + Keratan Sulfate I, Degradation Product 23 in the lysosome. Beta-N-Acetylhexosaminidase A, Lysosomal (EC 3.2.1.52), encoded by HEXA or (HEXA and HEXB). PMID 10336991, 11707436, 12706724, 8993162. Note that this reaction is specific to beta-N-acetylhexosaminidase A and cannot be catalyzed by beta-N-acetylhexosaminidase B (or presumably beta-N-acetylhexosaminidase S). This is also a lumped reaction, representing the cleavage of GalNAc4S or GalNAc6S and N-acetylgalactosamine 4-sulfatase or 6-sulfatase. NCD
- H2O + Keratan Sulfate I, Degradation Product 23 => D-Galactose + Keratan Sulfate I, Degradation Product 24 in the lysosome. Beta-Galactosidase, Lysosomal (EC 3.2.1.23), encoded by (CTSA and GLB1 and GALNS and NEU1) or (CTSA and GLB1). PMID 11550799, 1755850, 1794986, 1953646, 2111707, 3143362, 39554, 7213753, 7575473, 8985184, 9020182, 9054950.
- 2 H2O + Keratan Sulfate I, Degradation Product 24 => H+ + N-Acetyl-D-Glucosamine + Sulfate + Keratan Sulfate I, Degradation Product 26 in the lysosome. Beta-N-Acetylhexosaminidase A, Lysosomal (EC 3.2.1.52), encoded by HEXA or (HEXA and HEXB). PMID 10336991, 11707436, 12706724, 8993162. Note that this reaction is specific to beta-N-acetylhexosaminidase A and cannot be catalyzed by beta-N-acetylhexosaminidase B (or presumably beta-N-acetylhexosaminidase S). This is also a lumped reaction, representing the cleavage of GalNAc4S or GalNAc6S and N-acetylgalactosamine 4-sulfatase or 6-sulfatase. NCD
- H2O + Keratan Sulfate I, Degradation Product 26 => D-Galactose + Keratan Sulfate I, Degradation Product 27 in the lysosome. Beta-Galactosidase, Lysosomal (EC 3.2.1.23), encoded by (CTSA and GLB1 and GALNS and NEU1) or (CTSA and GLB1). PMID 11550799, 1755850, 1794986, 1953646, 2111707, 3143362, 39554, 7213753, 7575473, 8985184, 9020182, 9054950.
- 2 H2O + Keratan Sulfate I, Degradation Product 27 => H+ + N-Acetyl-D-Glucosamine + Sulfate + Keratan Sulfate I, Degradation Product 29 in the lysosome. Beta-N-Acetylhexosaminidase A, Lysosomal (EC 3.2.1.52), encoded by HEXA or (HEXA and HEXB). PMID 10336991, 11707436, 12706724, 8993162. Note that this reaction is specific to beta-N-acetylhexosaminidase A and cannot be catalyzed by beta-N-acetylhexosaminidase B (or presumably beta-N-acetylhexosaminidase S). This is also a lumped reaction, representing the cleavage of GalNAc4S or GalNAc6S and N-acetylgalactosamine 4-sulfatase or 6-sulfatase. NCD
- H2O + Keratan Sulfate I, Degradation Product 29 => D-Galactose + Keratan Sulfate I, Degradation Product 30 in the lysosome. Beta-Galactosidase, Lysosomal (EC 3.2.1.23), encoded by (CTSA and GLB1 and GALNS and NEU1) or (CTSA and GLB1). PMID 11550799, 1755850, 1794986, 1953646, 2111707, 3143362, 39554, 7213753, 7575473, 8985184, 9020182, 9054950.
- 2 H2O + Keratan Sulfate I, Degradation Product 30 => H+ + N-Acetyl-D-Glucosamine + Sulfate + Keratan Sulfate I, Degradation Product 32 in the lysosome. Beta-N-Acetylhexosaminidase A, Lysosomal (EC 3.2.1.52), encoded by HEXA or (HEXA and HEXB). PMID 10336991, 11707436, 12706724, 8993162. Note that this reaction is specific to beta-N-acetylhexosaminidase A and cannot be catalyzed by beta-N-acetylhexosaminidase B (or presumably beta-N-acetylhexosaminidase S). This is also a lumped reaction, representing the cleavage of GalNAc4S or GalNAc6S and N-acetylgalactosamine 4-sulfatase or 6-sulfatase. NCD
- H2O + Keratan Sulfate I, Degradation Product 32 => D-Galactose + Keratan Sulfate I, Degradation Product 33 in the lysosome. Beta-Galactosidase, Lysosomal (EC 3.2.1.23), encoded by (CTSA and GLB1 and GALNS and NEU1) or (CTSA and GLB1). PMID 11550799, 1755850, 1794986, 1953646, 2111707, 3143362, 39554, 7213753, 7575473, 8985184, 9020182, 9054950.
- 2 H2O + Keratan Sulfate I, Degradation Product 33 => H+ + N-Acetyl-D-Glucosamine + Sulfate + Keratan Sulfate I, Degradation Product 35 in the lysosome. Beta-N-Acetylhexosaminidase A, Lysosomal (EC 3.2.1.52), encoded by HEXA or (HEXA and HEXB). PMID 10336991, 11707436, 12706724, 8993162. Note that this reaction is specific to beta-N-acetylhexosaminidase A and cannot be catalyzed by beta-N-acetylhexosaminidase B (or presumably beta-N-acetylhexosaminidase S). This is also a lumped reaction, representing the cleavage of GalNAc4S or GalNAc6S and N-acetylgalactosamine 4-sulfatase or 6-sulfatase. NCD
- H2O + Keratan Sulfate I, Degradation Product 35 => D-Galactose + Keratan Sulfate I, Degradation Product 36 in the lysosome. Beta-Galactosidase, Lysosomal (EC 3.2.1.23), encoded by (CTSA and GLB1 and GALNS and NEU1) or (CTSA and GLB1). PMID 11550799, 1755850, 1794986, 1953646, 2111707, 3143362, 39554, 7213753, 7575473, 8985184, 9020182, 9054950.
- 2 H2O + Keratan Sulfate I, Degradation Product 36 => H+ + N-Acetyl-D-Glucosamine + Sulfate + Keratan Sulfate I, Degradation Product 38 in the lysosome. Beta-N-Acetylhexosaminidase A, Lysosomal (EC 3.2.1.52), encoded by HEXA or (HEXA and HEXB). PMID 10336991, 11707436, 12706724, 8993162. Note that this reaction is specific to beta-N-acetylhexosaminidase A and cannot be catalyzed by beta-N-acetylhexosaminidase B (or presumably beta-N-acetylhexosaminidase S). This is also a lumped reaction, representing the cleavage of GalNAc4S or GalNAc6S and N-acetylgalactosamine 4-sulfatase or 6-sulfatase. NCD
- H2O + Keratan Sulfate I, Degradation Product 38 => D-Galactose + Keratan Sulfate I, Degradation Product 39 in the lysosome. Beta-Galactosidase, Lysosomal (EC 3.2.1.23), encoded by (CTSA and GLB1 and GALNS and NEU1) or (CTSA and GLB1). PMID 11550799, 1755850, 1794986, 1953646, 2111707, 3143362, 39554, 7213753, 7575473, 8985184, 9020182, 9054950.
- H2O + Keratan Sulfate I, Degradation Product 39 => N-Acetyl-D-Glucosamine + Keratan Sulfate I, Degradation Product 40 in the lysosome. Beta-N-Acetylhexosaminidase, Lysosomal (EC 3.2.1.52), encoded by HEXA or HEXB or (HEXA and HEXB). PMID 10336991, 11707436, 12706724, 8993162.
- H2O + Keratan Sulfate I, Degradation Product 40 => D-Galactose + Keratan Sulfate I, Degradation Product 41 in the lysosome. Beta-Galactosidase, Lysosomal (EC 3.2.1.23), encoded by (CTSA and GLB1 and GALNS and NEU1) or (CTSA and GLB1). PMID 11550799, 1755850, 1794986, 1953646, 2111707, 3143362, 39554, 7213753, 7575473, 8985184, 9020182, 9054950.
- H2O + Keratan Sulfate I, Degradation Product 41 => (Alpha-D-Mannosyl)2-Beta-D-Mannosyl-N-Acetylglucosamine + N-Acetyl-D-Glucosamine in the lysosome. Beta-N-Acetylhexosaminidase, Lysosomal (EC 3.2.1.52), encoded by (HEXA and HEXB) or HEXA or HEXB. PMID 10336991, 11707436, 12706724, 8993162.
- H2O + Keratan Sulfate I, Degradation Product 6 <=> H+ + Sulfate + Keratan Sulfate I, Degradation Product 7 in the lysosome. N-Acetylglucosamine-6-Sulfatase, Lysosomal (EC 3.1.6.14), encoded by GNS. PMID 3196333, 3689314, 3689315.
- 2 H2O + Keratan Sulfate I, Degradation Product 7 => 2 N-Acetyl-D-Glucosamine + Keratan Sulfate I, Degradation Product 8 in the lysosome. Beta-N-Acetylhexosaminidase, Lysosomal (EC 3.2.1.52), encoded by HEXA or HEXB or (HEXA and HEXB). PMID 10336991, 11707436, 12706724, 8993162.
- H2O + Keratan Sulfate I, Degradation Product 9 <=> H+ + Sulfate + Keratan Sulfate I, Degradation Product 10 in the lysosome. N-Acetylglucosamine-6-Sulfatase, Lysosomal (EC 3.1.6.14), encoded by GNS. PMID 3196333, 3689314, 3689315.
- H2O + Keratan Sulfate I, Degradation Product 10 => N-Acetyl-D-Glucosamine + Keratan Sulfate I, Degradation Product 11 in the lysosome. Beta-N-Acetylhexosaminidase, Lysosomal (EC 3.2.1.52), encoded by HEXA or (HEXA and HEXB). PMID 10336991, 11707436, 12706724, 8993162.
- H2O + Keratan Sulfate I, Degradation Product 12 <=> H+ + Sulfate + Keratan Sulfate I, Degradation Product 13 in the lysosome. N-Acetylglucosamine-6-Sulfatase, Lysosomal (EC 3.1.6.14), encoded by GNS. PMID 3196333, 3689314, 3689315.
- H2O + Keratan Sulfate I, Degradation Product 13 => N-Acetyl-D-Glucosamine + Keratan Sulfate I, Degradation Product 14 in the lysosome. Beta-N-Acetylhexosaminidase, Lysosomal (EC 3.2.1.52), encoded by HEXA or HEXB or (HEXA and HEXB). PMID 10336991, 11707436, 12706724, 8993162.
- H2O + Keratan Sulfate I, Degradation Product 15 <=> H+ + Sulfate + Keratan Sulfate I, Degradation Product 16 in the lysosome. N-Acetylglucosamine-6-Sulfatase, Lysosomal (EC 3.1.6.14), encoded by GNS. PMID 3196333, 3689314, 3689315.
- H2O + Keratan Sulfate I, Degradation Product 16 => N-Acetyl-D-Glucosamine + Keratan Sulfate I, Degradation Product 17 in the lysosome. Beta-N-Acetylhexosaminidase, Lysosomal (EC 3.2.1.52), encoded by HEXA or HEXB or (HEXA and HEXB). PMID 10336991, 11707436, 12706724, 8993162.
- H2O + Keratan Sulfate I, Degradation Product 18 <=> H+ + Sulfate + Keratan Sulfate I, Degradation Product 19 in the lysosome. N-Acetylglucosamine-6-Sulfatase, Lysosomal (EC 3.1.6.14), encoded by GNS. PMID 3196333, 3689314, 3689315.
- H2O + Keratan Sulfate I, Degradation Product 19 => N-Acetyl-D-Glucosamine + Keratan Sulfate I, Degradation Product 20 in the lysosome. Beta-N-Acetylhexosaminidase, Lysosomal (EC 3.2.1.52), encoded by (HEXA and HEXB) or HEXA or HEXB. PMID 10336991, 11707436, 12706724, 8993162.
- H2O + Keratan Sulfate I, Degradation Product 21 <=> H+ + Sulfate + Keratan Sulfate I, Degradation Product 22 in the lysosome. N-Acetylglucosamine-6-Sulfatase, Lysosomal (EC 3.1.6.14), encoded by GNS. PMID 3196333, 3689314, 3689315.
- H2O + Keratan Sulfate I, Degradation Product 22 => N-Acetyl-D-Glucosamine + Keratan Sulfate I, Degradation Product 23 in the lysosome. Beta-N-Acetylhexosaminidase, Lysosomal (EC 3.2.1.52), encoded by (HEXA and HEXB) or HEXA or HEXB. PMID 10336991, 11707436, 12706724, 8993162.
- H2O + Keratan Sulfate I, Degradation Product 24 <=> H+ + Sulfate + Keratan Sulfate I, Degradation Product 25 in the lysosome. N-Acetylglucosamine-6-Sulfatase, Lysosomal (EC 3.1.6.14), encoded by GNS. PMID 3196333, 3689314, 3689315.
- H2O + Keratan Sulfate I, Degradation Product 25 => N-Acetyl-D-Glucosamine + Keratan Sulfate I, Degradation Product 26 in the lysosome. Beta-N-Acetylhexosaminidase, Lysosomal (EC 3.2.1.52), encoded by (HEXA and HEXB) or HEXA or HEXB. PMID 10336991, 11707436, 12706724, 8993162.
- H2O + Keratan Sulfate I, Degradation Product 27 <=> H+ + Sulfate + Keratan Sulfate I, Degradation Product 28 in the lysosome. N-Acetylglucosamine-6-Sulfatase, Lysosomal (EC 3.1.6.14), encoded by GNS. PMID 3196333, 3689314, 3689315.
- H2O + Keratan Sulfate I, Degradation Product 28 => N-Acetyl-D-Glucosamine + Keratan Sulfate I, Degradation Product 29 in the lysosome. Beta-N-Acetylhexosaminidase, Lysosomal (EC 3.2.1.52), encoded by HEXA or HEXB or (HEXA and HEXB). PMID 10336991, 11707436, 12706724, 8993162.
- H2O + Keratan Sulfate I, Degradation Product 30 <=> H+ + Sulfate + Keratan Sulfate I, Degradation Product 31 in the lysosome. N-Acetylglucosamine-6-Sulfatase, Lysosomal (EC 3.1.6.14), encoded by GNS. PMID 3196333, 3689314, 3689315.
- H2O + Keratan Sulfate I, Degradation Product 31 => N-Acetyl-D-Glucosamine + Keratan Sulfate I, Degradation Product 32 in the lysosome. Beta-N-Acetylhexosaminidase, Lysosomal (EC 3.2.1.52), encoded by HEXA or (HEXA and HEXB). PMID 10336991, 11707436, 12706724, 8993162.
- H2O + Keratan Sulfate I, Degradation Product 33 <=> H+ + Sulfate + Keratan Sulfate I, Degradation Product 34 in the lysosome. N-Acetylglucosamine-6-Sulfatase, Lysosomal (EC 3.1.6.14), encoded by GNS. PMID 3196333, 3689314, 3689315.
- H2O + Keratan Sulfate I, Degradation Product 34 => N-Acetyl-D-Glucosamine + Keratan Sulfate I, Degradation Product 35 in the lysosome. Beta-N-Acetylhexosaminidase, Lysosomal (EC 3.2.1.52), encoded by (HEXA and HEXB) or HEXA or HEXB. PMID 10336991, 11707436, 12706724, 8993162.
- H2O + Keratan Sulfate I, Degradation Product 36 <=> H+ + Sulfate + Keratan Sulfate I, Degradation Product 37 in the lysosome. N-Acetylglucosamine-6-Sulfatase, Lysosomal (EC 3.1.6.14), encoded by GNS. PMID 3196333, 3689314, 3689315.
- H2O + Keratan Sulfate I, Degradation Product 37 => N-Acetyl-D-Glucosamine + Keratan Sulfate I, Degradation Product 38 in the lysosome. Beta-N-Acetylhexosaminidase, Lysosomal (EC 3.2.1.52), encoded by (HEXA and HEXB) or HEXA or HEXB. PMID 10336991, 11707436, 12706724, 8993162.
- H2O + Keratan Sulfate Ii (Core 2-Linked), Degradation Product 1 <=> H+ + Sulfate + Keratan Sulfate Ii (Core 2-Linked), Degradation Product 2 in the lysosome. Galactose-6-Sulfate Sulfatase, Lysosomal (EC 3.1.6.4), encoded by CTSA and GLB1 and GALNS and NEU1. PMID 11550799, 1755850, 1794986, 1953646, 2111707, 3143362, 39554, 7213753, 7575473, 8985184, 9020182, 9054950.
- 2 H2O + Keratan Sulfate Ii (Core 2-Linked), Degradation Product 2 => 2 D-Galactose + Keratan Sulfate Ii (Core 2-Linked), Degradation Product 3 in the lysosome. Beta-Galactosidase, Lysosomal (EC 3.2.1.23), encoded by (CTSA and GLB1 and GALNS and NEU1) or (CTSA and GLB1). PMID 11550799, 1755850, 1794986, 1953646, 2111707, 3143362, 39554, 7213753, 7575473, 8985184, 9020182, 9054950.
- 2 H2O + Keratan Sulfate Ii (Core 2-Linked), Degradation Product 3 => H+ + N-Acetyl-D-Glucosamine + Sulfate + Keratan Sulfate Ii (Core 2-Linked), Degradation Product 5 in the lysosome. Beta-N-Acetylhexosaminidase A, Lysosomal (EC 3.2.1.52), encoded by HEXA or (HEXA and HEXB). PMID 10336991, 11707436, 12706724, 8993162. Note that this reaction is specific to beta-N-acetylhexosaminidase A and cannot be catalyzed by beta-N-acetylhexosaminidase B (or presumably beta-N-acetylhexosaminidase S). This is also a lumped reaction, representing the cleavage of GalNAc4S or GalNAc6S and N-acetylgalactosamine 4-sulfatase or 6-sulfatase. NCD
- H2O + Keratan Sulfate Ii (Core 2-Linked), Degradation Product 5 => D-Galactose + Keratan Sulfate Ii (Core 2-Linked), Degradation Product 6 in the lysosome. Beta-Galactosidase, Lysosomal (EC 3.2.1.23), encoded by (CTSA and GLB1 and GALNS and NEU1) or (CTSA and GLB1). PMID 11550799, 1755850, 1794986, 1953646, 2111707, 3143362, 39554, 7213753, 7575473, 8985184, 9020182, 9054950.
- 2 H2O + Keratan Sulfate Ii (Core 2-Linked), Degradation Product 6 => H+ + N-Acetyl-D-Glucosamine + Sulfate + Keratan Sulfate Ii (Core 2-Linked), Degradation Product 8 in the lysosome. Beta-N-Acetylhexosaminidase A, Lysosomal (EC 3.2.1.52), encoded by HEXA or (HEXA and HEXB). PMID 10336991, 11707436, 12706724, 8993162. Note that this reaction is specific to beta-N-acetylhexosaminidase A and cannot be catalyzed by beta-N-acetylhexosaminidase B (or presumably beta-N-acetylhexosaminidase S). This is also a lumped reaction, representing the cleavage of GalNAc4S or GalNAc6S and N-acetylgalactosamine 4-sulfatase or 6-sulfatase. NCD
- H2O + Keratan Sulfate Ii (Core 2-Linked), Degradation Product 8 => D-Galactose + Keratan Sulfate Ii (Core 2-Linked), Degradation Product 9 in the lysosome. Beta-Galactosidase, Lysosomal (EC 3.2.1.23), encoded by (CTSA and GLB1 and GALNS and NEU1) or (CTSA and GLB1). PMID 11550799, 1755850, 1794986, 1953646, 2111707, 3143362, 39554, 7213753, 7575473, 8985184, 9020182, 9054950.
- H2O + Keratan Sulfate Ii (Core 2-Linked), Degradation Product 9 => N-Acetyl-D-Glucosamine + F1Alpha in the lysosome. Beta-N-Acetylhexosaminidase, Lysosomal (EC 3.2.1.52), encoded by (HEXA and HEXB) or HEXA or HEXB. PMID 10336991, 11707436, 12706724, 8993162.
- H2O + F1Alpha => D-Galactose + Core 6 in the lysosome. Beta-Galactosidase, Lysosomal (EC 3.2.1.18), encoded by (CTSA and GLB1 and GALNS and NEU1) or (CTSA and GLB1). PMID 11550799, 1755850, 1794986, 1953646, 2111707, 3143362, 39554, 7213753, 7575473, 8985184, 9020182, 9054950.
- H2O + Core 6 => N-Acetyl-D-Glucosamine + Tn Antigen in the lysosome. N-Acetylglucosaminidase, Lysosomal, no gene assigned. EC 3.2.1.- This reaction is my best guess at how the GlcNAc-beta-1,6-GalNAc linkage is cleaved. NCD
- H+ + Uridine Diphosphate + Tn Antigen => Protein-Linked Serine Or Threonine Residue (O-Glycosylation Site) + Uridine-5'-Diphosphate-N-Acetyl-D-Galactosamine in the lysosome. N-Acetylgalactosaminidase, Alpha- (EC 3.2.1.49), encoded by NAGA. PMID 2174888, 2551294. Alpha-galactosidase B NJ
- H+ + Uridine Diphosphate + Tn Antigen => Protein-Linked Serine Residue (Glycosaminoglycan Attachment Site) + Uridine-5'-Diphosphate-N-Acetyl-D-Galactosamine in the lysosome. Alpha-N-Acetylgalactosaminidase (EC 3.2.1.49), encoded by NAGA.
- H2O + Keratan Sulfate Ii (Core 2-Linked), Degradation Product 3 <=> H+ + Sulfate + Keratan Sulfate Ii (Core 2-Linked), Degradation Product 4 in the lysosome. N-Acetylglucosamine-6-Sulfatase, Lysosomal (EC 3.1.6.14), encoded by GNS. PMID 3196333, 3689314, 3689315.
- H2O + Keratan Sulfate Ii (Core 2-Linked), Degradation Product 4 => N-Acetyl-D-Glucosamine + Keratan Sulfate Ii (Core 2-Linked), Degradation Product 5 in the lysosome. Beta-N-Acetylhexosaminidase, Lysosomal (EC 3.2.1.52), encoded by (HEXA and HEXB) or HEXA or HEXB. PMID 10336991, 11707436, 12706724, 8993162.
- H2O + Keratan Sulfate Ii (Core 2-Linked), Degradation Product 6 <=> H+ + Sulfate + Keratan Sulfate Ii (Core 2-Linked), Degradation Product 7 in the lysosome. N-Acetylglucosamine-6-Sulfatase, Lysosomal (EC 3.1.6.14), encoded by GNS. PMID 3196333, 3689314, 3689315.
- H2O + Keratan Sulfate Ii (Core 2-Linked), Degradation Product 7 => N-Acetyl-D-Glucosamine + Keratan Sulfate Ii (Core 2-Linked), Degradation Product 8 in the lysosome. Beta-N-Acetylhexosaminidase, Lysosomal (EC 3.2.1.52), encoded by HEXA or HEXB or (HEXA and HEXB). PMID 10336991, 11707436, 12706724, 8993162.
- H2O + Keratan Sulfate Ii (Core 4-Linked), Degradation Product 1 <=> H+ + Sulfate + Keratan Sulfate Ii (Core 4-Linked), Degradation Product 2 in the lysosome. Galactose-6-Sulfate Sulfatase, Lysosomal (EC 3.1.6.4), encoded by CTSA and GLB1 and GALNS and NEU1. PMID 11550799, 1755850, 1794986, 1953646, 2111707, 3143362, 39554, 7213753, 7575473, 8985184, 9020182, 9054950.
- 2 H2O + Keratan Sulfate Ii (Core 4-Linked), Degradation Product 2 => 2 D-Galactose + Keratan Sulfate Ii (Core 4-Linked), Degradation Product 3 in the lysosome. Beta-Galactosidase, Lysosomal (EC 3.2.1.23), encoded by (CTSA and GLB1 and GALNS and NEU1) or (CTSA and GLB1). PMID 11550799, 1755850, 1794986, 1953646, 2111707, 3143362, 39554, 7213753, 7575473, 8985184, 9020182, 9054950.
- 3 H2O + Keratan Sulfate Ii (Core 4-Linked), Degradation Product 3 => H+ + 2 N-Acetyl-D-Glucosamine + Sulfate + Keratan Sulfate Ii (Core 2-Linked), Degradation Product 5 in the lysosome. Beta-N-Acetylhexosaminidase A, Lysosomal, encoded by HEXA or (HEXA and HEXB). PMID 10336991, 11707436, 12706724, 8993162. Note that this reaction is specific to beta-N-acetylhexosaminidase A and cannot be catalyzed by beta-N-acetylhexosaminidase B (or presumably beta-N-acetylhexosaminidase S). This is also a lumped reaction, representing the cleavage of GalNAc4S or GalNAc6S and N-acetylgalactosamine 4-sulfatase or 6-sulfatase. NCD
- H2O + Keratan Sulfate Ii (Core 4-Linked), Degradation Product 3 <=> H+ + Sulfate + Keratan Sulfate Ii (Core 4-Linked), Degradation Product 4 in the lysosome. N-Acetylglucosamine-6-Sulfatase, Lysosomal (EC 3.1.6.14), encoded by GNS. PMID 3196333, 3689314, 3689315.
- 2 H2O + Keratan Sulfate Ii (Core 4-Linked), Degradation Product 4 => 2 N-Acetyl-D-Glucosamine + Keratan Sulfate Ii (Core 2-Linked), Degradation Product 5 in the lysosome. Beta-N-Acetylhexosaminidase, Lysosomal (EC 3.2.1.52), encoded by (HEXA and HEXB) or HEXA or HEXB. PMID 10336991, 11707436, 12706724, 8993162.
- H2O + Keratan Sulfate Ii (Core 2-Linked) => N-Acetylneuraminate + Keratan Sulfate Ii (Core 2-Linked), Degradation Product 1 in the lysosome. Sialidase, Lysosomal (EC 3.2.1.18), encoded by CTSA and GLB1 and GALNS and NEU1. PMID 11550799, 1755850, 1794986, 1953646, 2111707, 3143362, 39554, 7213753, 7575473, 8985184, 9020182, 9054950.
- H2O + Keratan Sulfate Ii (Core 4-Linked) => N-Acetylneuraminate + Keratan Sulfate Ii (Core 4-Linked), Degradation Product 1 in the lysosome. Sialidase, Lysosomal (EC 3.2.1.18), encoded by CTSA and GLB1 and GALNS and NEU1. PMID 11550799, 1755850, 1794986, 1953646, 2111707, 3143362, 39554, 7213753, 7575473, 8985184, 9020182, 9054950.

Genes: FUCA2, FUCA1, CTSA, GLB1, GALNS, NEU1, AGA, HEXA, HEXB, NAGA, GNS

Subsystem: Keratan sulfate degradation